Reaction: Phosphate + Cellobiose <-> D-Glucose + D-Glucose 1-phosphate (SABIO-RK)

Thermotoga neapolitana: cellobiose phosphorylase (EC 2.4.1.20), cbpA (B9K7M6). Source: Cloning and characterization of the glucooligosaccharide catabolic pathway beta-glucan glucohydrolase and cellobiose phosphorylase in the marine hyperthermophile Thermotoga neapolitana (PMID 10960102).
  - Cellobiose + Phosphate => D-Glucose 1-phosphate + D-Glucose; rate law Michaelis-Menten; recombinant; pH 5.5, 85 °C; Km(Cellobiose) 0.00142 M, kcat 26.3 s^-1, kcat/Km(Cellobiose) 1.83e+04 M^-1 s^-1, concentration(Cellobiose) 0.01 M